IP6K2: innate immunity interactions
Curated in InnateDB. Organism: Homo sapiens.

IP6K2 physically interacts with TRAF2 (physical interaction). anti tag coimmunoprecipitation, epithelial cell, ovary adenocarcinoma cell line, PMID 17379600